Type: microRNA
Organism: Homo sapiens

Curated causal relations that act on it:
TWIST1 (Twist-related protein 1) destabilizes [this microRNA] by post transcriptional regulation.
  Evidence (PMID 20473948; Homo sapiens): The miR-200 family (miR-200a, -200b, -200c, -141 and -429) and miR-205 are frequently silenced in advanced cancer and have been implicated in epithelial to mesenchymal transition (EMT) and tumor invasion by targeting the transcriptional repressors of E-cadherin, ZEB1 and ZEB2. ZEB1 is also known to repress miR-200c-141 transcription in a negative feedback loop, but otherwise little is known about the transcriptional regulation of the miR-200 family and miR-205. TWIST1 associates directly with the miR-200 and miR-205 promoters, and may act as a repressor of miR-200 and miR-205 expression.

ZEB1 (Zinc finger E-box-binding homeobox 1) destabilizes [this microRNA] by post transcriptional regulation.
  Evidence (PMID 24627491; Homo sapiens): Epithelial-mesenchymal transition (EMT) is required for the specification of tissues during embryonic development and is recapitulated during the metastatic progression of tumors. The miR-200 family plays a critical role in enforcing the epithelial state with their expression lost in cells undergoing EMT. EMT can be mediated by activation of the ZEB1 and ZEB2 (ZEB) transcription factors, which repress miR-200 expression via a self-reinforcing double negative feedback loop to promote the mesenchymal state.

ZEB2 (Zinc finger E-box-binding homeobox 2) destabilizes [this microRNA] by post transcriptional regulation.
  Evidence (PMID 24627491; Homo sapiens): Epithelial-mesenchymal transition (EMT) is required for the specification of tissues during embryonic development and is recapitulated during the metastatic progression of tumors. The miR-200 family plays a critical role in enforcing the epithelial state with their expression lost in cells undergoing EMT. EMT can be mediated by activation of the ZEB1 and ZEB2 (ZEB) transcription factors, which repress miR-200 expression via a self-reinforcing double negative feedback loop to promote the mesenchymal state.

Regulated entity: hsa-miR-200a-3p
Identifier: URS000008DA94_9606